Dordaviprone
KEGG drug group DG03280

## Class
- Metabolizing enzyme substrate
- DG02919  CYP2B6 substrate
- DG02918  CYP2C8 substrate
- DG01642  CYP2C9 substrate
- DG01644  CYP2D6 substrate
- DG01633  CYP3A/CYP3A4 substrate
- DG02913  CYP3A4 substrate
- DG02925  CYP3A5 substrate

## Members
- D12733  Dordaviprone (USAN/INN)
- D12734  Dordaviprone hydrochloride (JAN/USAN)  <JP/US>
